# APC;SLC;SLC23
Organism: Homo sapiens
Source: Surfaceome, subclasses

Members (2):
- SLC23A1, SLC23A2